MNXR192727: 1-alkyl-sn-glycerol,tetrahydrobiopteridine:oxygen oxidoreductase

Reaction: 4a-Hydroxy-5,6,7,8-tetrahydropteridine + a 1-(1-hydroxyalkyl)-sn-glycerol = 5,6,7,8-tetrahydropteridine + a 1-O-alkyl-sn-glycerol + O2
Not balanced or not checked.
Compounds:
- 4a-Hydroxy-5,6,7,8-tetrahydropteridine (MNXM1096346; keggC:C22239), C6H10N4O, charge 0, SMILES OC12CN=CN=C1NCCN2
- a 1-(1-hydroxyalkyl)-sn-glycerol (MNXM5414; chebi:73418), C4H9O4*, charge 0, SMILES [*]C(O)OC[C@@H](O)CO
- 5,6,7,8-tetrahydropteridine (MNXM1371545; chebi:28889), C6H8N4, charge 0, SMILES C1=NC=C2NCCNC2=N1
- a 1-O-alkyl-sn-glycerol (MNXM728899; chebi:15850), C3H7O3*, charge 0, SMILES [*]OC[C@@H](O)CO
- O2 (MNXM735438; chebi:15379), O2, charge 0, SMILES O=O
EC numbers: 1.14.16.5 (alkylglycerol monooxygenase)

The same reaction in each source database:
- KEGG R12593 (1-alkyl-sn-glycerol,tetrahydrobiopteridine:oxygen oxidoreductase): 1-Alkyl-sn-glycerol + Tetrahydropteridine + Oxygen <=> 1-Hydroxyalkyl-sn-glycerol + 4a-Hydroxy-5,6,7,8-tetrahydropteridine
